Organism: Homo sapiens

Regulation collected from pathway and interaction resources:
- GTF2H4 (General transcription factor IIH subunit 4) activates [this gene product] [HINT, NetPath, Wang; PMID 12080057, 26340423, 27193682, 30860024, 31110295, 31253769, 33166411, 33707221, 33795473, 33902107, 33958484, 33961781, 36201575, 37076618, 37148879, 38127763, 10734072]
- Signalling regulators without a cited paper, each activates [this gene product]: CTDP1, DDB2, ERCC5, XPA [Wang]
- Binding partners, no direction known: CCNH [NetPath, Wang; PMID 10734072]; CDK7 [HINT, NetPath, Wang; PMID 21157430, 28977422, 29568061, 32707033, 35271311, 10734072]; GTF2H2C+2 [HINT, IntAct; PMID 33961781, 25416956]; [this gene product] [HINT, NetPath; PMID 28977422, 10734072]; MNAT1 [NetPath, Wang; PMID 10734072]

Intercellular roles and location: intracellular
NetPath pathways: Androgen receptor (AR)

Target: GTF2H3
Identifier: Q13889
Protein name: General transcription factor IIH subunit 3